Equation: prephenate + NADP(+) = 3-(4-hydroxyphenyl)pyruvate + CO2 + NADPH
Left side:
- prephenate [(1s,4s)-prephenate(2−)]: CHEBI:29934; formula C10H8O6, charge -2; SMILES O=C([O-])C(=O)C[C@]1(C(=O)[O-])C=C[C@@H](O)C=C1
- NADP(+) [NADP(3−)]: CHEBI:58349; formula C21H25N7O17P3, charge -3; SMILES NC(=O)c1ccc[n+]([C@@H]2O[C@H](COP(=O)([O-])OP(=O)([O-])OC[C@H]3O[C@@H](n4cnc5c(N)ncnc54)[C@H](OP(=O)([O-])[O-])[C@@H]3O)[C@@H](O)[C@H]2O)c1
Right side:
- 3-(4-hydroxyphenyl)pyruvate: CHEBI:36242; formula C9H7O4, charge -1; SMILES O=C([O-])C(=O)Cc1ccc(O)cc1
- CO2 [carbon dioxide]: CHEBI:16526; formula CO2, charge 0; SMILES O=C=O
- NADPH [NADPH(4−)]: CHEBI:57783; formula C21H26N7O17P3, charge -4; SMILES NC(=O)C1=CN([C@@H]2O[C@H](COP(=O)([O-])OP(=O)([O-])OC[C@H]3O[C@@H](n4cnc5c(N)ncnc54)[C@H](OP(=O)([O-])[O-])[C@@H]3O)[C@@H](O)[C@H]2O)C=CC1
Reaction SMILES (left to right): [H][C@]1(O)C=C[C@@](CC(=O)C(=O)[O-])(C(=O)[O-])C=C1.NC(=O)C1=CC=C[N+]([C@@H]2O[C@H](COP(=O)([O-])OP(=O)([O-])OC[C@H]3O[C@@H](N4C=NC5=C4N=CN=C5N)[C@H](OP(=O)([O-])[O-])[C@@H]3O)[C@@H](O)[C@H]2O)=C1>>O=C([O-])C(=O)CC1=CC=C(O)C=C1.O=C=O.NC(=O)C1=CN([C@@H]2O[C@H](COP(=O)([O-])OP(=O)([O-])OC[C@H]3O[C@@H](N4C=NC5=C4N=CN=C5N)[C@H](OP(=O)([O-])[O-])[C@@H]3O)[C@@H](O)[C@H]2O)C=CC1
Status: approved, chemically balanced.

Enzymes curated in Swiss-Prot (2 proteins, 2 organisms):
- Saccharomyces cerevisiae (strain ATCC 204508 / S288c) (Baker's yeast): TYR1 (P20049)
- Schizosaccharomyces pombe (strain 972 / ATCC 24843) (Fission yeast): tyr1 (O60078)

Literature: PMID:4379953

Enzyme classification: EC 1.3.1.13, prephenate dehydrogenase (NADP(+))
Gene Ontology function: GO:0004665 prephenate dehydrogenase (NADP+) activity
Cross-references: MetaCyc PREPHENATE-DEHYDROGENASE-NADP%2b-RXN; KEGG R01730
Rhea entry RHEA:21640.
